Pathway figure: Mouse-specific reactions which were added into iMM1865
Paper: iMM1865: A New Reconstruction of Mouse Genome-Scale Metabolic Model. Saeideh Khodaee, et al. Sci Rep. 2020;10:6177. PMC7148337, F2
Candidate Homo sapiens genes, from OCR of the figure and alias matching: WDTC1

Caption: Mouse-specific reactions which were added into iMM1865. (A) Synthesis ascorbate (vitamin C) from glucose. The last enzyme of this pathway is not available in human. (B) There are three sub-pathways for threonine degradation. Human cells do not contain L-threonine 3-dehydrogenase enzyme. So breakdown of L-threonine into pyruvate does not occur. (C) A Sub-pathway of amino sugar metabolism which was added into iMM1865. Blue arrow: reactions exist in both Recon3D and iMM1865; Red arrow: reactions just exist in iMM1865; Dashed arrow: reactions are part of metabolic pathway; Black metabolites/enzymes: metabolites/enzymes exist in both Recon3D and iMM1865; Blue metabolites: metabolites just exist in iMM1865; Red enzymes: enzymes just exist in iMM1865. ER: endoplasmic reticulum.
